EC 2.3.1.23, 1-acylglycerophosphocholine O-acyltransferase (SABIO-RK enzyme)
Other names: acyl-CoA:1-acyl-sn-glycero-3-phosphocholine O-acyltransferase; lysolecithin acyltransferase; 1-acyl-sn-glycero-3-phosphocholine acyltransferase; acyl coenzyme A-monoacylphosphatidylcholine acyltransferase; acyl-CoA:1-acyl-glycero-3-phosphocholine transacylase; lysophosphatide acyltransferase; lysophosphatidylcholine acyltransferase
Class: Transferases > Acyltransferases > Acyltransferases

Reactions measured:
- Acyl-CoA + 1-Acyl-sn-glycero-3-phosphocholine <-> Coenzyme A + Phosphatidylcholine
- Palmitoyl-CoA + Palmitoyllysophosphatidylcholine <-> Coenzyme A + 1,2-Dipalmitoyl-sn-glycero-3-phosphocholine
- Palmitoleoyl-CoA + Palmitoyllysophosphatidylcholine <-> Coenzyme A + 1-Palmitoyl-2-palmitoleoyl-sn-glycero-3-phosphocholine
- Stearoyl-CoA + Palmitoyllysophosphatidylcholine <-> Coenzyme A + 1-Palmitoyl-2-stearoyl-sn-glycero-3-phosphocholine
- Oleoyl-CoA + Palmitoyllysophosphatidylcholine <-> Coenzyme A + 1-Palmitoyl-2-oleoyl-sn-glycero-3-phosphocholine
- Arachidonyl-CoA + Palmitoyllysophosphatidylcholine <-> Coenzyme A + 1-Palmitoyl-2-arachidonyl-sn-glycero-3-phosphocholine
- Oleoyl-CoA + 1-Acyl-sn-glycero-3-phosphoethanolamine <-> Coenzyme A + 1-Acyl-2-oleoyl-sn-glycero-3-phosphoethanolamine
- 1-Acyl-sn-glycero-3-phosphoethanolamine + Palmitoleoyl-CoA <-> Coenzyme A + 1-Acyl-2-palmitoleoyl-sn-glycero-3-phosphoethanolamine
- Palmitoyl-CoA + 1-Acyl-sn-glycero-3-phosphoethanolamine <-> Coenzyme A + 1-Acyl-2-palmitoyl-sn-glycero-3-phosphoethanolamine
- Myristoyl-CoA + 1-Acyl-sn-glycero-3-phosphoethanolamine <-> Coenzyme A + 1-Acyl-2-myristoyl-sn-glycero-3-phosphoethanolamine
- Linoleoyl-CoA + Palmitoyllysophosphatidylcholine <-> Coenzyme A + 1-Palmitoyl-2-linoleoyl-sn-glycero-3-phosphocholine
- Palmitoyllysophosphatidylcholine + alpha-Linolenoyl-CoA <-> Coenzyme A + 1-Palmitoyl-2-linolenoyl-sn-glycero-3-phosphocholine